A compound

Properties
  Formula: C11H18N3O8PSe(C5H8O6PR)n(C5H8O6PR)n

Reactions
  Selenophosphoric acid + Geranyl diphosphate + tRNA containing 5-[(methylamino)methyl]-2-thiouridylate + H2O <=> this compound + (2E)-3,7-Dimethylocta-2,6-diene-1-thiol + Diphosphate + Orthophosphate (R12580, EC 2.9.1.3)
  5-Methylaminomethyl-2-(Se-phospho)selenouridine in tRNA + H2O <=> this compound + Orthophosphate (R12583, EC 2.9.1.3)

The compound described above: 5-Methylaminomethyl-2-selenouridine in tRNA
KEGG compound C22268

Comment
  Generic compound in reaction hierarchy
  hypermodified  uridine located in the wobble position of the anticodon (position 34) of tRNA

Cross-references
  PubChem: 405226443
